L-leucine biosynthesis in Staphylococcus aureus (strain NCTC 8325 / PS 47)

Class: Amino-acid biosynthesis

Sub-pathway: L-leucine from 3-methyl-2-oxobutanoate
Step 1 of 4: 2-isopropylmalate synthase, gene leuA (SAOUHSC_02285), UniProt Q2FWK3, EC 2.3.3.13
  3-methyl-2-oxobutanoate + acetyl-CoA + H2O = (2S)-2-isopropylmalate + CoA + H(+) [RHEA:21524]
  Cofactors: Mn(2+)
  Location: Cytoplasm
  Function: Catalyzes the condensation of the acetyl group of acetyl-CoA with 3-methyl-2-oxobutanoate (2-ketoisovalerate) to form 3-carboxy-3-hydroxy-4-methylpentanoate (2-isopropylmalate).
  Evidence for the pathway: by sequence model
Step 2 of 4: 3-isopropylmalate dehydratase large subunit, gene leuC (SAOUHSC_02287), UniProt Q2FWK1, EC 4.2.1.33
  (2R,3S)-3-isopropylmalate = (2S)-2-isopropylmalate [RHEA:32287]
  Cofactors: [4Fe-4S] cluster
  Function: Catalyzes the isomerization between 2-isopropylmalate and 3-isopropylmalate, via the formation of 2-isopropylmaleate.
  Evidence for the pathway: by sequence model
Step 2 of 4: 3-isopropylmalate dehydratase small subunit, gene leuD (SAOUHSC_02288), UniProt Q2FWK0, EC 4.2.1.33
  (2R,3S)-3-isopropylmalate = (2S)-2-isopropylmalate [RHEA:32287]
  Evidence for the pathway: by sequence model
Step 3 of 4: 3-isopropylmalate dehydrogenase, gene leuB (SAOUHSC_02286), UniProt Q2FWK2, EC 1.1.1.85
  (2R,3S)-3-isopropylmalate + NAD(+) = 4-methyl-2-oxopentanoate + CO2 + NADH [RHEA:32271]
  Cofactors: Mg(2+), Mn(2+)
  Location: Cytoplasm
  Function: Catalyzes the oxidation of 3-carboxy-2-hydroxy-4-methylpentanoate (3-isopropylmalate) to 3-carboxy-4-methyl-2-oxopentanoate. The product decarboxylates to 4-methyl-2 oxopentanoate.
  Evidence for the pathway: by sequence model
